Xylulose kinase (XKS1, YGR194C, UniProt P42826); also called Xylulokinase

Organism: Saccharomyces cerevisiae S288C
EC: 2.7.1.17
Location: Cytoplasm
General function: Involved in phosphotransferase activity, alcohol group as acceptor
Specific function: ATP + D-xylulose = ADP + D-xylulose 5- phosphate

Pathways
xylitol degradation (PW002433); Pentose and glucuronate interconversions (ec00040)

Reactions
D-Xylulose + Adenosine triphosphate => Xylulose 5-phosphate + ADP + hydron
Adenosine triphosphate + D-Xylulose => hydron + Xylulose 5-phosphate + ADP

Metabolites
Adenosine triphosphate; D-Xylulose; Xylulose 5-phosphate; hydron; ADP

Gene Ontology
Function: catalytic activity; transferase activity; transferase activity, transferring phosphorus-containing groups; phosphotransferase activity, alcohol group as acceptor
Process: metabolic process; primary metabolic process; carbohydrate metabolic process

References
PMID 9169869, PMID 7645350, PMID 9595677, PMID 14562095, PMID 14562106